Reaction: S-Adenosyl-L-methionine + Uroporphyrinogen I <-> S-Adenosyl-L-homocysteine + Methylated uroporphyrinogen I (SABIO-RK)

Pseudomonas denitrificans: uroporphyrinogen-III C-methyltransferase (EC 2.1.1.107). Source: Purification and characterization of S-adenosyl-L-methionine: uroporphyrinogen III methyltransferase from Pseudomonas denitrificans (PMID 2546914).
  S-Adenosyl-L-methionine + Uroporphyrinogen I => Methylated uroporphyrinogen I + S-Adenosyl-L-homocysteine; rate law Michaelis-Menten; recombinant; 30 °C; Km(Uroporphyrinogen I) 4.5e-06 M, concentration(S-Adenosyl-L-methionine) 5e-05 M, concentration(Uroporphyrinogen I) 5e-07 to 5e-05 M, Vmax 9.5e-08 mol s^-1 g^-1